# chitosan N-acetylglucosaminohydrolase
KEGG reaction R02833

[Equation]
Chitosan + H2O <=> D-Glucosaminide + Chitosan

[Compounds]
  H2O (C00001, H2O)
  Chitosan (C00734, C12H24N2O9(C6H11NO4)n)
  D-Glucosaminide (C06023, C12H24N2O10(C6H11NO3)n)

[Pathways]
  Amino sugar and nucleotide sugar metabolism (map00520)
  Metabolic pathways (map01100)

[Enzymes]
  chitosanase (EC 3.2.1.132)

[Orthologs]
  chitosanase (csn, K01233)

[Comment]
  Same as: R06175
